Watanabe2018_Simple markov model for a disease model (BioModels MODEL1803120002)

Simple Markov model for a disease model. The model uses two disease states: Alive and Dead, where the Dead state terminates simulation. The yearly probability of transition between states Alive and Dead is: 0.05 Initial conditions: 100 people start in Alive and none in Dead. Output: Number of people in each state for years 1-10.


Functions
- uniform(a, b) = (a + b) / 2
- min(a, b) = {a if a < b; otherwise b}

Parameters
SimulationSize = 100 item^0; InstructionNumber = 0; Random = -1; Time = -1; Alive = 0; Dead = 0

Initial assignments
- Alive = selector(1, d0)
- Dead = selector(0, d0)

Events
- TimeIncrease: when selector(InstructionNumber, d0) = 0, after a delay of 1, set Time = selector(Time, d0) + 1, InstructionNumber = 0.1
- ResultSamplePoint: when selector(InstructionNumber, d0) = 0.1, after a delay of 1, set InstructionNumber = 0.2
- Terminate: when selector(InstructionNumber, d0) = 0.2 and selector(Dead, d0) = 0 and selector(Time, d0) < 10, after a delay of 1, set InstructionNumber = 1
- Alive_Transition_Lead: when selector(InstructionNumber, d0) = 1, after a delay of 1, set Random = uniform(0, 1), InstructionNumber = 1.5
- Alive_Transition_0: when selector(InstructionNumber, d0) = 1.5 and selector(Alive, d0) = 1 and selector(Random, d0) >= 0 and selector(Random, d0) < 0 + 0.05, after a delay of 1, set Alive = 0, Dead = 1, InstructionNumber = 0
- Alive_Transition_1: when selector(InstructionNumber, d0) = 1.5 and selector(Alive, d0) = 1 and selector(Random, d0) >= 0 + 0.05 and selector(Random, d0) < 1, after a delay of 1, set InstructionNumber = 0